AfrR regulon
Mesorhizobium loti MAFF303099, RegPrecise 3

Biological process: 1,5-Anhydro-d-Fructose utilization
Regulator family: LacI
Regulator locus tag: mlr3045
Regulog: AfrR - Rhizobiales
Regulator type: Transcription factor
Regulation mode: repressor
Size: 14 genes in 2 operons
Method: comparative genomics reconstruction; positions are relative to the first gene's start codon

Regulated operons:
Operon afrR-afr-ydiF-crt-aldh-mlr3050-mlr3052-mlr3053-mlr3054-mlr3056-fabG-mlr3058-mlr3059
  Sites: TAAATGGAACGTTCCAATAA at -216 (score 5.6); GGATTAGAACGTTCCAATAG at -52 (score 5.7)
  afrR (mlr3045): Transcriptional regulator for 1,5-Anhydro-d-Fructose utilization, LacI family
  afr (mlr3046): 1,5-anhydro-D-fructose reductase EC=1.1.1.292
  ydiF (mlr3047): putative CoA-transferase
  crt (mlr3048): putative enoyl-CoA hydratase
  aldh (mlr3049): putative aldehyde dehydrogenase
  mlr3050: Sugar ABC transporter, substrate-binding protein
  mlr3052: Sugar ABC transporter, inner membrane protein
  mlr3053: Sugar ABC transporter, inner membrane protein
  mlr3054: Sugar ABC transporter, ATP-binding protein
  mlr3056: Glucose-methanol-choline (GMC) oxidoreductase:NAD binding site
  fabG (mlr3057): putative oxidoreductase
  mlr3058: Oxidoreductase, GMC family
  mlr3059: hypothetical protein
Operon PF06187
  Sites: CTATTGGAACGTTCTAATCC at -209 (score 5.7); TTATTGGAACGTTCCATTTA at -45 (score 5.6)
  PF06187 (mll3044): Protein of unknown function DUF993
